RHEA:34075: acyl phosphate:glycerol-3-phosphate acyltransferase (part 2 of 2)

Enzyme classification: EC 2.3.1.275, acyl phosphate:glycerol-3-phosphate acyltransferase
Equation: an acyl phosphate + sn-glycerol 3-phosphate = a 1-acyl-sn-glycero-3-phosphate + phosphate
Participants:
- an acyl phosphate [acyl monophosphate(2−)]: CHEBI:59918; formula CO5PR, charge -2; SMILES *C(=O)OP(=O)([O-])[O-]
- sn-glycerol 3-phosphate [sn-glycerol 3-phosphate(2−)]: CHEBI:57597; formula C3H7O6P, charge -2; SMILES O=P([O-])([O-])OC[C@H](O)CO
- a 1-acyl-sn-glycero-3-phosphate [1-acyl-sn-glycerol 3-phosphate(2−)]: CHEBI:57970; formula C4H6O7PR, charge -2; SMILES *C(=O)OC[C@@H](O)COP(=O)([O-])[O-]
- phosphate [hydrogenphosphate]: CHEBI:43474; formula HO4P, charge -2; SMILES O=P([O-])([O-])O
Reaction SMILES (left to right): *C(=O)OP(=O)([O-])[O-].O=P([O-])([O-])OC[C@H](O)CO>>*C(=O)OC[C@@H](O)COP(=O)([O-])[O-].O=P([O-])([O-])O
Status: approved, chemically balanced.
Cross-references: MetaCyc RXN-9591
General form of 1 reaction(s):
- hexadecanoyl phosphate + sn-glycerol 3-phosphate = 1-hexadecanoyl-sn-glycero-3-phosphate + phosphate (RHEA:54968)

- Mannheimia succiniciproducens (strain KCTC 0769BP / MBEL55E): plsY, Glycerol-3-phosphate acyltransferase (Q65RI0; by sequence model)
- Maricaulis maris (strain MCS10) (Caulobacter maris): plsY, Glycerol-3-phosphate acyltransferase (Q0ANY0; by sequence model)
- Maridesulfovibrio salexigens (strain ATCC 14822 / DSM 2638 / NCIMB 8403 / VKM B-1763) (Desulfovibrio salexigens): plsY, Glycerol-3-phosphate acyltransferase (C6BRS7; by sequence model)
- Mesoplasma florum (strain ATCC 33453 / NBRC 100688 / NCTC 11704 / L1) (Acholeplasma florum): plsY, Glycerol-3-phosphate acyltransferase (Q6F1C9; by sequence model)
- Mesorhizobium japonicum (strain LMG 29417 / CECT 9101 / MAFF 303099) (Mesorhizobium loti (strain MAFF 303099)): plsY, Glycerol-3-phosphate acyltransferase (Q98M84; by sequence model)
- Methylobacillus flagellatus (strain ATCC 51484 / DSM 6875 / VKM B-1610 / KT): plsY, Glycerol-3-phosphate acyltransferase (Q1GYU3; by sequence model)
- Methylococcus capsulatus (strain ATCC 33009 / NCIMB 11132 / Bath): plsY, Glycerol-3-phosphate acyltransferase (Q602S2; by sequence model)
- Methylorubrum extorquens (strain CM4 / NCIMB 13688) (Methylobacterium extorquens): plsY, Glycerol-3-phosphate acyltransferase (B7KWA0; by sequence model)
- Methylorubrum extorquens (strain PA1) (Methylobacterium extorquens): plsY, Glycerol-3-phosphate acyltransferase (A9W739; by sequence model)
- Methylorubrum populi (strain ATCC BAA-705 / NCIMB 13946 / BJ001) (Methylobacterium populi): plsY, Glycerol-3-phosphate acyltransferase (B1ZLL2; by sequence model)
- Moorella thermoacetica (strain ATCC 39073 / JCM 9320): plsY2, Glycerol-3-phosphate acyltransferase 2 (Q2RIV5; by sequence model); plsY1, Glycerol-3-phosphate acyltransferase 1 (Q2RJ58; by sequence model)
- Mycoplasma capricolum subsp. capricolum (strain California kid / ATCC 27343 / NCTC 10154): plsY, Glycerol-3-phosphate acyltransferase (Q2SSZ9; by sequence model)
- Mycoplasma mobile (strain ATCC 43663 / 163K / NCTC 11711) (Mesomycoplasma mobile): plsY, Glycerol-3-phosphate acyltransferase (Q6KIH2; by sequence model)
- Mycoplasma mycoides subsp. mycoides SC (strain CCUG 32753 / NCTC 10114 / PG1): plsY, Glycerol-3-phosphate acyltransferase (Q6MUC0; by sequence model)
- Mycoplasmoides gallisepticum (strain R(low / passage 15 / clone 2)) (Mycoplasma gallisepticum): plsY, Glycerol-3-phosphate acyltransferase (Q7NB93; by sequence model)
- Mycoplasmoides genitalium (strain ATCC 33530 / DSM 19775 / NCTC 10195 / G37) (Mycoplasma genitalium): plsY, Glycerol-3-phosphate acyltransferase (P47489; by sequence model)
- Mycoplasmoides pneumoniae (strain ATCC 29342 / M129 / Subtype 1) (Mycoplasma pneumoniae): plsY, Glycerol-3-phosphate acyltransferase (P75428; by sequence model)
- Mycoplasmopsis agalactiae (strain NCTC 10123 / CIP 59.7 / PG2) (Mycoplasma agalactiae): plsY, Glycerol-3-phosphate acyltransferase (A5IYF1; by sequence model)
- Mycoplasmopsis pulmonis (strain UAB CTIP) (Mycoplasma pulmonis): plsY, Glycerol-3-phosphate acyltransferase (Q98QR6; by sequence model)
- Mycoplasmopsis synoviae (strain 53) (Mycoplasma synoviae): plsY, Glycerol-3-phosphate acyltransferase (Q4A729; by sequence model)
- Myxococcus xanthus (strain DK1622): plsY, Glycerol-3-phosphate acyltransferase (Q1DCA9; by sequence model)
- Neisseria gonorrhoeae (strain ATCC 700825 / FA 1090): plsY, Glycerol-3-phosphate acyltransferase (Q5F8C7; by sequence model)
- Neisseria gonorrhoeae (strain NCCP11945): plsY, Glycerol-3-phosphate acyltransferase (B4RLD8; by sequence model)
- Neisseria meningitidis serogroup A / serotype 4A (strain DSM 15465 / Z2491): plsY, Glycerol-3-phosphate acyltransferase (Q9JUL4; by sequence model)
- Neisseria meningitidis serogroup B (strain ATCC BAA-335 / MC58): plsY, Glycerol-3-phosphate acyltransferase (Q9JZG9; by sequence model)
- Neisseria meningitidis serogroup C (strain 053442): plsY, Glycerol-3-phosphate acyltransferase (A9LYY1; by sequence model)
- Neisseria meningitidis serogroup C / serotype 2a (strain ATCC 700532 / DSM 15464 / FAM18): plsY, Glycerol-3-phosphate acyltransferase (A1KTU8; by sequence model)
- Nitratidesulfovibrio vulgaris (strain ATCC 29579 / DSM 644 / CCUG 34227 / NCIMB 8303 / VKM B-1760 / Hildenborough) (Desulfovibrio vulgaris): plsY, Glycerol-3-phosphate acyltransferase (Q726E5; by sequence model)
- Nitratiruptor sp. (strain SB155-2): plsY, Glycerol-3-phosphate acyltransferase (A6Q218; by sequence model)
- Nitrobacter hamburgensis (strain DSM 10229 / NCIMB 13809 / X14): plsY, Glycerol-3-phosphate acyltransferase (Q1QL21; by sequence model)
- Nitrobacter winogradskyi (strain ATCC 25391 / DSM 10237 / CIP 104748 / NCIMB 11846 / Nb-255): plsY, Glycerol-3-phosphate acyltransferase (Q3SR23; by sequence model)
- Nitrosococcus oceani (strain ATCC 19707 / BCRC 17464 / JCM 30415 / NCIMB 11848 / C-107): plsY, Glycerol-3-phosphate acyltransferase (Q3JF14; by sequence model)
- Nitrosomonas europaea (strain ATCC 19718 / CIP 103999 / KCTC 2705 / NBRC 14298): plsY, Glycerol-3-phosphate acyltransferase (Q82XN3; by sequence model)
- Nitrosomonas eutropha (strain DSM 101675 / C91 / Nm57): plsY, Glycerol-3-phosphate acyltransferase (Q0AJ92; by sequence model)
- Nitrosospira multiformis (strain ATCC 25196 / NCIMB 11849 / C 71): plsY, Glycerol-3-phosphate acyltransferase (Q2Y7B5; by sequence model)
- Nostoc sp. (strain PCC 7120 / SAG 25.82 / UTEX 2576): plsY, Glycerol-3-phosphate acyltransferase (Q8YZG8; by sequence model)
- Novosphingobium aromaticivorans (strain ATCC 700278 / DSM 12444 / CCUG 56034 / CIP 105152 / NBRC 16084 / F199): plsY, Glycerol-3-phosphate acyltransferase (Q2G7D3; by sequence model)
- Oceanobacillus iheyensis (strain DSM 14371 / CIP 107618 / JCM 11309 / KCTC 3954 / HTE831): plsY1, Glycerol-3-phosphate acyltransferase 1 (P59249; by sequence model); plsY2, Glycerol-3-phosphate acyltransferase 2 (P59250; by sequence model)
- Oleidesulfovibrio alaskensis (strain ATCC BAA-1058 / DSM 17464 / G20) (Desulfovibrio alaskensis): plsY, Glycerol-3-phosphate acyltransferase (Q317C3; by sequence model)
- Onion yellows phytoplasma (strain OY-M): plsY, Glycerol-3-phosphate acyltransferase (P60823; by sequence model)
- Paraburkholderia phymatum (strain DSM 17167 / CIP 108236 / LMG 21445 / STM815) (Burkholderia phymatum): plsY, Glycerol-3-phosphate acyltransferase (B2JDU2; by sequence model)
- Paraburkholderia phytofirmans (strain DSM 17436 / LMG 22146 / PsJN) (Burkholderia phytofirmans): plsY, Glycerol-3-phosphate acyltransferase (B2SY66; by sequence model)
- Paraburkholderia xenovorans (strain LB400): plsY, Glycerol-3-phosphate acyltransferase (Q13UQ8; by sequence model)
- Paramagnetospirillum magneticum (strain ATCC 700264 / AMB-1) (Magnetospirillum magneticum): plsY, Glycerol-3-phosphate acyltransferase (Q2W158; by sequence model)
- Parasynechococcus marenigrum (strain WH8102): plsY, Glycerol-3-phosphate acyltransferase (Q7U8N7; by sequence model)
- Pasteurella multocida (strain Pm70): plsY, Glycerol-3-phosphate acyltransferase (Q9CKC7; by sequence model)
- Pectobacterium atrosepticum (strain SCRI 1043 / ATCC BAA-672) (Erwinia carotovora subsp. atroseptica): plsY, Glycerol-3-phosphate acyltransferase (Q6D157; by sequence model)
- Pectobacterium carotovorum subsp. carotovorum (strain PC1): plsY, Glycerol-3-phosphate acyltransferase (C6DDM0; by sequence model)
- Pelagibacter ubique (strain HTCC1062): plsY, Glycerol-3-phosphate acyltransferase (Q4FLQ2; by sequence model)
- Pelodictyon phaeoclathratiforme (strain DSM 5477 / BU-1): plsY, Glycerol-3-phosphate acyltransferase (B4SGX7; by sequence model)
- Photobacterium profundum (strain SS9): plsY, Glycerol-3-phosphate acyltransferase (Q6LV09; by sequence model)
- Photorhabdus laumondii subsp. laumondii (strain DSM 15139 / CIP 105565 / TT01) (Photorhabdus luminescens subsp. laumondii): plsY, Glycerol-3-phosphate acyltransferase (Q7N0B7; by sequence model)
- Phytoplasma australiense: plsY, Glycerol-3-phosphate acyltransferase (B1V9H9; by sequence model)
- Prochlorococcus marinus (strain AS9601): plsY, Glycerol-3-phosphate acyltransferase (A2BSP9; by sequence model)
- Prochlorococcus marinus (strain MIT 9211): plsY, Glycerol-3-phosphate acyltransferase (A9BBV0; by sequence model)
- Prochlorococcus marinus (strain MIT 9215): plsY, Glycerol-3-phosphate acyltransferase (A8G6D8; by sequence model)
- Prochlorococcus marinus (strain MIT 9301): plsY, Glycerol-3-phosphate acyltransferase (A3PEG1; by sequence model)
- Prochlorococcus marinus (strain MIT 9312): plsY, Glycerol-3-phosphate acyltransferase (Q319G0; by sequence model)
- Prochlorococcus marinus (strain MIT 9313): plsY, Glycerol-3-phosphate acyltransferase (Q7V5Y3; by sequence model)
- Prochlorococcus marinus (strain MIT 9515): plsY, Glycerol-3-phosphate acyltransferase (A2BY34; by sequence model)
- Prochlorococcus marinus (strain NATL1A): plsY, Glycerol-3-phosphate acyltransferase (A2C4A0; by sequence model)
- Prochlorococcus marinus (strain NATL2A): plsY, Glycerol-3-phosphate acyltransferase (Q46JD9; by sequence model)
- Prochlorococcus marinus (strain SARG / CCMP1375 / SS120): plsY, Glycerol-3-phosphate acyltransferase (Q7VAP9; by sequence model)
- Prochlorococcus marinus subsp. pastoris (strain CCMP1986 / NIES-2087 / MED4): plsY, Glycerol-3-phosphate acyltransferase (Q7V0D9; by sequence model)
- Prosthecochloris aestuarii (strain DSM 271 / SK 413): plsY, Glycerol-3-phosphate acyltransferase (B4S675; by sequence model)
- Proteus mirabilis (strain HI4320): plsY, Glycerol-3-phosphate acyltransferase (B4EW52; by sequence model)
- Pseudoalteromonas atlantica (strain T6c / ATCC BAA-1087): plsY, Glycerol-3-phosphate acyltransferase (Q15X19; by sequence model)
- Pseudoalteromonas translucida (strain TAC 125): plsY, Glycerol-3-phosphate acyltransferase (Q3IHX2; by sequence model)
- Pseudomonas aeruginosa (strain ATCC 15692 / DSM 22644 / CIP 104116 / JCM 14847 / LMG 12228 / 1C / PRS 101 / PAO1): plsY, Glycerol-3-phosphate acyltransferase (Q9I5V6; by sequence model)
- Pseudomonas aeruginosa (strain LESB58): plsY, Glycerol-3-phosphate acyltransferase (B7V4G7; by sequence model)
- Pseudomonas aeruginosa (strain UCBPP-PA14): plsY, Glycerol-3-phosphate acyltransferase (Q02TI2; by sequence model)
- Pseudomonas entomophila (strain DSM 28517 / CCUG 61470 / CECT 7985 / L48): plsY, Glycerol-3-phosphate acyltransferase (Q1IG30; by sequence model)
- Pseudomonas fluorescens (strain ATCC BAA-477 / NRRL B-23932 / Pf-5): plsY, Glycerol-3-phosphate acyltransferase (Q4K4W5; by sequence model)
- Pseudomonas fluorescens (strain Pf0-1): plsY, Glycerol-3-phosphate acyltransferase (Q3K5S2; by sequence model)
- Pseudomonas fluorescens (strain SBW25): plsY, Glycerol-3-phosphate acyltransferase (C3K337; by sequence model)
- Pseudomonas paraeruginosa (strain DSM 24068 / PA7) (Pseudomonas aeruginosa (strain PA7)): plsY, Glycerol-3-phosphate acyltransferase (A6UZ84; by sequence model)
- Pseudomonas putida (strain ATCC 47054 / DSM 6125 / CFBP 8728 / NCIMB 11950 / KT2440): plsY, Glycerol-3-phosphate acyltransferase (Q88QU5; by sequence model)
- Pseudomonas putida (strain ATCC 700007 / DSM 6899 / JCM 31910 / BCRC 17059 / LMG 24140 / F1): plsY, Glycerol-3-phosphate acyltransferase (A5VXI5; by sequence model)
- Pseudomonas putida (strain GB-1): plsY, Glycerol-3-phosphate acyltransferase (B0KJ83; by sequence model)
- Pseudomonas putida (strain W619): plsY, Glycerol-3-phosphate acyltransferase (B1JDY4; by sequence model)
- Pseudomonas savastanoi pv. phaseolicola (strain 1448A / Race 6) (Pseudomonas syringae pv. phaseolicola (strain 1448A / Race 6)): plsY, Glycerol-3-phosphate acyltransferase (Q48NU7; by sequence model)
- Pseudomonas syringae pv. syringae (strain B728a): plsY, Glycerol-3-phosphate acyltransferase (Q4ZMF5; by sequence model)
- Pseudomonas syringae pv. tomato (strain ATCC BAA-871 / DC3000): plsY, Glycerol-3-phosphate acyltransferase (Q88A56; by sequence model)
- Pseudothermotoga lettingae (strain ATCC BAA-301 / DSM 14385 / NBRC 107922 / TMO) (Thermotoga lettingae): plsY, Glycerol-3-phosphate acyltransferase (A8F7S3; by sequence model)
- Ralstonia nicotianae (strain ATCC BAA-1114 / GMI1000) (Ralstonia solanacearum): plsY, Glycerol-3-phosphate acyltransferase (Q8XWC8; by sequence model)
- Ralstonia pickettii (strain 12J): plsY, Glycerol-3-phosphate acyltransferase (B2UB97; by sequence model)
- Rhizobium etli (strain ATCC 51251 / DSM 11541 / JCM 21823 / NBRC 15573 / CFN 42): plsY, Glycerol-3-phosphate acyltransferase (Q2K9P7; by sequence model)
- Rhizobium etli (strain CIAT 652): plsY, Glycerol-3-phosphate acyltransferase (B3PW35; by sequence model)
- Rhizobium johnstonii (strain DSM 114642 / LMG 32736 / 3841) (Rhizobium leguminosarum bv. viciae): plsY2, Glycerol-3-phosphate acyltransferase 2 (Q1MGK1; by sequence model); plsY1, Glycerol-3-phosphate acyltransferase 1 (Q1MIH8; by sequence model)
- Rhizobium meliloti (strain 1021) (Ensifer meliloti) (Sinorhizobium meliloti): plsY, Glycerol-3-phosphate acyltransferase (Q92QL7; by sequence model)
- Rhodopseudomonas palustris (strain ATCC BAA-98 / CGA009): plsY, Glycerol-3-phosphate acyltransferase (P60929; by sequence model)
- Rhodopseudomonas palustris (strain BisB18): plsY, Glycerol-3-phosphate acyltransferase (Q215Y7; by sequence model)
- Rhodopseudomonas palustris (strain BisB5): plsY, Glycerol-3-phosphate acyltransferase (Q135I3; by sequence model)
- Rhodopseudomonas palustris (strain HaA2): plsY, Glycerol-3-phosphate acyltransferase (Q2IXD3; by sequence model)
- Rhodopseudomonas palustris (strain TIE-1): plsY, Glycerol-3-phosphate acyltransferase (B3Q9X6; by sequence model)
- Rhodospirillum rubrum (strain ATCC 11170 / ATH 1.1.1 / DSM 467 / LMG 4362 / NCIMB 8255 / S1): plsY, Glycerol-3-phosphate acyltransferase (Q2RPF8; by sequence model)
- Rippkaea orientalis (strain PCC 8801 / RF-1) (Cyanothece sp. (strain PCC 8801)): plsY, Glycerol-3-phosphate acyltransferase (B7JUX4; by sequence model)
- Roseiflexus sp. (strain RS-1): plsY, Glycerol-3-phosphate acyltransferase (A5UZW0; by sequence model)
- Roseobacter denitrificans (strain ATCC 33942 / OCh 114) (Erythrobacter sp. (strain OCh 114)) (Roseobacter denitrificans): plsY, Glycerol-3-phosphate acyltransferase (Q163C2; by sequence model)
- Rubrobacter xylanophilus (strain DSM 9941 / JCM 11954 / NBRC 16129 / PRD-1): plsY, Glycerol-3-phosphate acyltransferase (Q1AU71; by sequence model)
- Ruegeria pomeroyi (strain ATCC 700808 / DSM 15171 / DSS-3) (Silicibacter pomeroyi): plsY, Glycerol-3-phosphate acyltransferase (Q5LX62; by sequence model)
- Ruegeria sp. (strain TM1040) (Silicibacter sp.): plsY, Glycerol-3-phosphate acyltransferase (Q1GMR9; by sequence model)
- Ruthia magnifica subsp. Calyptogena magnifica: plsY, Glycerol-3-phosphate acyltransferase (A1AXL0; by sequence model)
- Salinibacter ruber (strain DSM 13855 / M31): plsY, Glycerol-3-phosphate acyltransferase (Q2S2H7; by sequence model)
- Serratia proteamaculans (strain 568): plsY, Glycerol-3-phosphate acyltransferase (A8GJV0; by sequence model)
- Shewanella baltica (strain OS155 / ATCC BAA-1091): plsY, Glycerol-3-phosphate acyltransferase (A3D1Q5; by sequence model)
- Shewanella baltica (strain OS185): plsY, Glycerol-3-phosphate acyltransferase (A6WKK5; by sequence model)
- Shewanella baltica (strain OS195): plsY, Glycerol-3-phosphate acyltransferase (A9L5I4; by sequence model)
- Shewanella baltica (strain OS223): plsY, Glycerol-3-phosphate acyltransferase (B8EBV4; by sequence model)
- Shewanella denitrificans (strain OS217 / ATCC BAA-1090 / DSM 15013): plsY, Glycerol-3-phosphate acyltransferase (Q12KB8; by sequence model)
- Shewanella halifaxensis (strain HAW-EB4): plsY, Glycerol-3-phosphate acyltransferase (B0TIN9; by sequence model)
- Shewanella loihica (strain ATCC BAA-1088 / PV-4): plsY, Glycerol-3-phosphate acyltransferase (A3QBM4; by sequence model)
- Shewanella oneidensis (strain ATCC 700550 / JCM 31522 / CIP 106686 / LMG 19005 / NCIMB 14063 / MR-1): plsY, Glycerol-3-phosphate acyltransferase (P59251; by sequence model)
- Shewanella putrefaciens (strain CN-32 / ATCC BAA-453): plsY, Glycerol-3-phosphate acyltransferase (A4Y4F4; by sequence model)
- Shewanella sediminis (strain HAW-EB3): plsY, Glycerol-3-phosphate acyltransferase (A8FS65; by sequence model)
- Shewanella sp. (strain ANA-3): plsY, Glycerol-3-phosphate acyltransferase (A0KZT7; by sequence model)
- Shewanella sp. (strain MR-4): plsY, Glycerol-3-phosphate acyltransferase (Q0HG43; by sequence model)
- Shewanella sp. (strain MR-7): plsY, Glycerol-3-phosphate acyltransferase (Q0HSD6; by sequence model)
- Shewanella sp. (strain W3-18-1): plsY, Glycerol-3-phosphate acyltransferase (A1RMH7; by sequence model)
- Shewanella woodyi (strain ATCC 51908 / MS32): plsY, Glycerol-3-phosphate acyltransferase (B1KHE3; by sequence model)
- Shouchella clausii (strain KSM-K16) (Alkalihalobacillus clausii): plsY, Glycerol-3-phosphate acyltransferase (Q5WGU3; by sequence model)
- Sinorhizobium fredii (strain NBRC 101917 / NGR234): plsY, Glycerol-3-phosphate acyltransferase (C3MA95; by sequence model)
- Sinorhizobium medicae (strain WSM419) (Ensifer medicae): plsY, Glycerol-3-phosphate acyltransferase (A6U809; by sequence model)
- Sodalis glossinidius (strain morsitans): plsY, Glycerol-3-phosphate acyltransferase (Q2NWE5; by sequence model)
- Solidesulfovibrio magneticus (strain ATCC 700980 / DSM 13731 / RS-1) (Desulfovibrio magneticus): plsY, Glycerol-3-phosphate acyltransferase (C4XH52; by sequence model)
- Staphylococcus aureus (strain COL): plsY, Glycerol-3-phosphate acyltransferase (Q5HG66; by sequence model)
- Staphylococcus aureus (strain JH1): plsY, Glycerol-3-phosphate acyltransferase (A6U1H4; by sequence model)
- Staphylococcus aureus (strain JH9): plsY, Glycerol-3-phosphate acyltransferase (A5ISN6; by sequence model)
- Staphylococcus aureus (strain MRSA252): plsY, Glycerol-3-phosphate acyltransferase (Q6GH52; by sequence model)
- Staphylococcus aureus (strain MSSA476): plsY, Glycerol-3-phosphate acyltransferase (Q6G9K6; by sequence model)
- Staphylococcus aureus (strain MW2): plsY, Glycerol-3-phosphate acyltransferase (P67165; by sequence model)
- Staphylococcus aureus (strain Mu3 / ATCC 700698): plsY, Glycerol-3-phosphate acyltransferase (A7X211; by sequence model)
- Staphylococcus aureus (strain Mu50 / ATCC 700699): plsY, Glycerol-3-phosphate acyltransferase (P67163; by sequence model)
- Staphylococcus aureus (strain N315): plsY, Glycerol-3-phosphate acyltransferase (P67164; by sequence model)
- Staphylococcus aureus (strain NCTC 8325 / PS 47): plsY, Glycerol-3-phosphate acyltransferase (Q2FYS6; by sequence model)
- Staphylococcus aureus (strain Newman): plsY, Glycerol-3-phosphate acyltransferase (A6QGQ6; by sequence model)
- Staphylococcus aureus (strain USA300 / TCH1516): plsY, Glycerol-3-phosphate acyltransferase (A8Z223; by sequence model)
- Staphylococcus aureus (strain USA300): plsY, Glycerol-3-phosphate acyltransferase (Q2FH82; by sequence model)
- Staphylococcus aureus (strain bovine RF122 / ET3-1): plsY, Glycerol-3-phosphate acyltransferase (Q2YXW4; by sequence model)
- Staphylococcus carnosus (strain TM300): plsY, Glycerol-3-phosphate acyltransferase (B9DP57; by sequence model)
- Staphylococcus epidermidis (strain ATCC 12228 / FDA PCI 1200): plsY, Glycerol-3-phosphate acyltransferase (P59253; by sequence model)
- Staphylococcus epidermidis (strain ATCC 35984 / DSM 28319 / BCRC 17069 / CCUG 31568 / BM 3577 / RP62A): plsY, Glycerol-3-phosphate acyltransferase (Q5HPI7; by sequence model)
- Staphylococcus haemolyticus (strain JCSC1435): plsY, Glycerol-3-phosphate acyltransferase (Q4L661; by sequence model)
- Staphylococcus saprophyticus subsp. saprophyticus (strain ATCC 15305 / DSM 20229 / NCIMB 8711 / NCTC 7292 / S-41): plsY, Glycerol-3-phosphate acyltransferase (Q49XE7; by sequence model)
- Streptococcus agalactiae serotype III (strain NEM316): plsY, Glycerol-3-phosphate acyltransferase (P67166; by sequence model)
- Streptococcus agalactiae serotype Ia (strain ATCC 27591 / A909 / CDC SS700): plsY, Glycerol-3-phosphate acyltransferase (Q3K0U5; by sequence model)
- Streptococcus agalactiae serotype V (strain ATCC BAA-611 / 2603 V/R): plsY, Glycerol-3-phosphate acyltransferase (P67167; by sequence model)
- Streptococcus equi subsp. equi (strain 4047): plsY, Glycerol-3-phosphate acyltransferase (C0M7J7; by sequence model)
- Streptococcus equi subsp. zooepidemicus (strain H70): plsY, Glycerol-3-phosphate acyltransferase (C0ME59; by sequence model)
- Streptococcus equi subsp. zooepidemicus (strain MGCS10565): plsY, Glycerol-3-phosphate acyltransferase (B4U3D2; by sequence model)
- Streptococcus gordonii (strain Challis / ATCC 35105 / BCRC 15272 / CH1 / DL1 / V288): plsY, Glycerol-3-phosphate acyltransferase (Q9X972; by sequence model)
- Streptococcus mutans serotype c (strain ATCC 700610 / UA159): plsY, Glycerol-3-phosphate acyltransferase (P59255; by sequence model)
- Streptococcus pneumoniae (strain 70585): plsY, Glycerol-3-phosphate acyltransferase (C1C6I5; by sequence model)
- Streptococcus pneumoniae (strain ATCC 700669 / Spain 23F-1): plsY, Glycerol-3-phosphate acyltransferase (B8ZNQ1; by sequence model)
- Streptococcus pneumoniae (strain CGSP14): plsY, Glycerol-3-phosphate acyltransferase (B2INX0; by sequence model)
- Streptococcus pneumoniae (strain Hungary19A-6): plsY, Glycerol-3-phosphate acyltransferase (B1IB20; by sequence model)
- Streptococcus pneumoniae (strain JJA): plsY, Glycerol-3-phosphate acyltransferase (C1CDJ9; by sequence model)
- Streptococcus pneumoniae (strain P1031): plsY, Glycerol-3-phosphate acyltransferase (C1CJU2; by sequence model)
- Streptococcus pneumoniae (strain Taiwan19F-14): plsY, Glycerol-3-phosphate acyltransferase (C1CS41; by sequence model)
- Streptococcus pneumoniae serotype 19F (strain G54): plsY, Glycerol-3-phosphate acyltransferase (B5E3M4; by sequence model)
- Streptococcus pneumoniae serotype 2 (strain D39 / NCTC 7466): plsY, Glycerol-3-phosphate acyltransferase (Q04L63; by sequence model)
- Streptococcus pneumoniae serotype 4 (strain ATCC BAA-334 / TIGR4): plsY, Glycerol-3-phosphate acyltransferase (P0A4P9; by sequence model)
- Streptococcus pyogenes serotype M1: plsY, Glycerol-3-phosphate acyltransferase (P67168; by sequence model)
- Streptococcus pyogenes serotype M12 (strain MGAS2096): plsY, Glycerol-3-phosphate acyltransferase (Q1JC74; by sequence model)
- Streptococcus pyogenes serotype M12 (strain MGAS9429): plsY, Glycerol-3-phosphate acyltransferase (Q1JM58; by sequence model)
- Streptococcus pyogenes serotype M18 (strain MGAS8232): plsY, Glycerol-3-phosphate acyltransferase (P67170; by sequence model)
- Streptococcus pyogenes serotype M2 (strain MGAS10270): plsY, Glycerol-3-phosphate acyltransferase (Q1JHA3; by sequence model)
- Streptococcus pyogenes serotype M28 (strain MGAS6180): plsY, Glycerol-3-phosphate acyltransferase (Q48U03; by sequence model)
- Streptococcus pyogenes serotype M3 (strain ATCC BAA-595 / MGAS315): plsY, Glycerol-3-phosphate acyltransferase (P0DD10; by sequence model)
- Streptococcus pyogenes serotype M3 (strain SSI-1): plsY, Glycerol-3-phosphate acyltransferase (P0DD11; by sequence model)
- Streptococcus pyogenes serotype M4 (strain MGAS10750): plsY, Glycerol-3-phosphate acyltransferase (Q1J722; by sequence model)
- Streptococcus pyogenes serotype M49 (strain NZ131): plsY, Glycerol-3-phosphate acyltransferase (B5XL22; by sequence model)
- Streptococcus pyogenes serotype M5 (strain Manfredo): plsY, Glycerol-3-phosphate acyltransferase (A2REZ8; by sequence model)
- Streptococcus pyogenes serotype M6 (strain ATCC BAA-946 / MGAS10394): plsY, Glycerol-3-phosphate acyltransferase (Q5XCK1; by sequence model)
- Streptococcus sanguinis (strain SK36): plsY, Glycerol-3-phosphate acyltransferase (A3CN81; by sequence model)
- Streptococcus thermophilus (strain ATCC BAA-250 / LMG 18311): plsY, Glycerol-3-phosphate acyltransferase (Q5M5A4; by sequence model)
- Streptococcus thermophilus (strain ATCC BAA-491 / LMD-9): plsY, Glycerol-3-phosphate acyltransferase (Q03LM3; by sequence model)
- Streptococcus thermophilus (strain CNRZ 1066): plsY, Glycerol-3-phosphate acyltransferase (Q5M0R8; by sequence model)
- Sulfurimonas denitrificans (strain ATCC 33889 / DSM 1251) (Thiomicrospira denitrificans (strain ATCC 33889 / DSM 1251)): plsY, Glycerol-3-phosphate acyltransferase (Q30ST6; by sequence model)
- Symbiobacterium thermophilum (strain DSM 24528 / JCM 14929 / IAM 14863 / T): plsY, Glycerol-3-phosphate acyltransferase (Q67NS8; by sequence model)
- Synechococcus elongatus (strain ATCC 33912 / PCC 7942 / FACHB-805) (Anacystis nidulans R2): plsY, Glycerol-3-phosphate acyltransferase (Q31LI2; by sequence model)
- Synechococcus sp. (strain ATCC 27144 / PCC 6301 / SAUG 1402/1) (Anacystis nidulans): plsY, Glycerol-3-phosphate acyltransferase (Q5N0E4; by sequence model)
- Synechococcus sp. (strain CC9605): plsY, Glycerol-3-phosphate acyltransferase (Q3AHU3; by sequence model)
- Synechococcus sp. (strain CC9902): plsY, Glycerol-3-phosphate acyltransferase (Q3AZD7; by sequence model)
- Synechococcus sp. (strain JA-2-3B'a(2-13)) (Cyanobacteria bacterium Yellowstone B-Prime): plsY, Glycerol-3-phosphate acyltransferase (Q2JPG8; by sequence model)
- Synechococcus sp. (strain JA-3-3Ab) (Cyanobacteria bacterium Yellowstone A-Prime): plsY, Glycerol-3-phosphate acyltransferase (Q2JV01; by sequence model)
- Synechocystis sp. (strain ATCC 27184 / PCC 6803 / Kazusa): plsY, Glycerol-3-phosphate acyltransferase (P73933; by sequence model)
- Syntrophomonas wolfei subsp. wolfei (strain DSM 2245B / Goettingen): plsY, Glycerol-3-phosphate acyltransferase (Q0AXC2; by sequence model)
- Syntrophotalea carbinolica (strain DSM 2380 / NBRC 103641 / GraBd1) (Pelobacter carbinolicus): plsY, Glycerol-3-phosphate acyltransferase (Q3A6U7; by sequence model)
- Thermoanaerobacter pseudethanolicus (strain ATCC 33223 / 39E) (Clostridium thermohydrosulfuricum): plsY, Glycerol-3-phosphate acyltransferase (B0K8N4; by sequence model)
- Thermoanaerobacter sp. (strain X514): plsY, Glycerol-3-phosphate acyltransferase (B0K3E3; by sequence model)
- Thermosipho melanesiensis (strain DSM 12029 / CIP 104789 / BI429): plsY, Glycerol-3-phosphate acyltransferase (A6LL73; by sequence model)
- Thermosynechococcus vestitus (strain NIES-2133 / IAM M-273 / BP-1): plsY, Glycerol-3-phosphate acyltransferase (P59256; by sequence model)
- Thermotoga maritima (strain ATCC 43589 / DSM 3109 / JCM 10099 / NBRC 100826 / MSB8): plsY1, Glycerol-3-phosphate acyltransferase 1 (Q9X109; by sequence model); plsY2, Glycerol-3-phosphate acyltransferase 2 (Q9X1F9; by sequence model)
- Thermotoga petrophila (strain ATCC BAA-488 / DSM 13995 / JCM 10881 / RKU-1): plsY, Glycerol-3-phosphate acyltransferase (A5IMD8; by sequence model)
- Thermus thermophilus (strain ATCC 27634 / DSM 579 / HB8): plsY, Glycerol-3-phosphate acyltransferase (Q5SJ11; by sequence model)
- Thermus thermophilus (strain ATCC BAA-163 / DSM 7039 / HB27): plsY, Glycerol-3-phosphate acyltransferase (Q9ZAF3; by sequence model)
- Thioalkalivibrio sulfidiphilus (strain HL-EbGR7): plsY, Glycerol-3-phosphate acyltransferase (B8GPT8; by sequence model)
- Thiobacillus denitrificans (strain ATCC 25259 / T1): plsY, Glycerol-3-phosphate acyltransferase (Q3SGB5; by sequence model)
- Tolumonas auensis (strain DSM 9187 / NBRC 110442 / TA 4): plsY, Glycerol-3-phosphate acyltransferase (C4LB58; by sequence model)
- Trichlorobacter lovleyi (strain ATCC BAA-1151 / DSM 17278 / SZ) (Geobacter lovleyi): plsY, Glycerol-3-phosphate acyltransferase (B3E8I3; by sequence model)
- Trichodesmium erythraeum (strain IMS101): plsY, Glycerol-3-phosphate acyltransferase (Q10ZX6; by sequence model)
- Trichormus variabilis (strain ATCC 29413 / PCC 7937) (Anabaena variabilis): plsY, Glycerol-3-phosphate acyltransferase (Q3M918; by sequence model)
- Ureaplasma parvum serovar 3 (strain ATCC 27815 / 27 / NCTC 11736): plsY, Glycerol-3-phosphate acyltransferase (B1AJ44; by sequence model)
- Ureaplasma parvum serovar 3 (strain ATCC 700970): plsY, Glycerol-3-phosphate acyltransferase (Q9PQ85; by sequence model)
- Ureaplasma urealyticum serovar 10 (strain ATCC 33699 / Western): plsY, Glycerol-3-phosphate acyltransferase (B5ZBQ1; by sequence model)
- Vibrio atlanticus (strain LGP32) (Vibrio splendidus (strain Mel32)): plsY, Glycerol-3-phosphate acyltransferase (B7VIV7; by sequence model)
- Vibrio campbellii (strain ATCC BAA-1116): plsY, Glycerol-3-phosphate acyltransferase (A7MWQ0; by sequence model)
- Vibrio cholerae serotype O1 (strain ATCC 39315 / El Tor Inaba N16961): plsY, Glycerol-3-phosphate acyltransferase (Q9KUJ7; by sequence model)
- Vibrio cholerae serotype O1 (strain ATCC 39541 / Classical Ogawa 395 / O395): plsY, Glycerol-3-phosphate acyltransferase (A5F9D1; by sequence model)
- Vibrio cholerae serotype O1 (strain M66-2): plsY, Glycerol-3-phosphate acyltransferase (C3LS13; by sequence model)
- Vibrio parahaemolyticus serotype O3:K6 (strain RIMD 2210633): plsY, Glycerol-3-phosphate acyltransferase (Q87SL3; by sequence model)
- Vibrio vulnificus (strain CMCP6): plsY, Glycerol-3-phosphate acyltransferase (P59257; by sequence model)
- Vibrio vulnificus (strain YJ016): plsY, Glycerol-3-phosphate acyltransferase (Q7MNZ7; by sequence model)
- Wolbachia pipientis subsp. Culex pipiens (strain wPip): plsY, Glycerol-3-phosphate acyltransferase (B3CMU6; by sequence model)
- Wolbachia pipientis wMel: plsY, Glycerol-3-phosphate acyltransferase (Q73GB4; by sequence model)
- Wolbachia sp. subsp. Brugia malayi (strain TRS): plsY, Glycerol-3-phosphate acyltransferase (Q5GSL3; by sequence model)
- Wolinella succinogenes (strain ATCC 29543 / DSM 1740 / CCUG 13145 / JCM 31913 / LMG 7466 / NCTC 11488 / FDC 602W) (Vibrio succinogenes): plsY, Glycerol-3-phosphate acyltransferase (Q7MAV0; by sequence model)
- Yersinia enterocolitica serotype O:8 / biotype 1B (strain NCTC 13174 / 8081): plsY, Glycerol-3-phosphate acyltransferase (A1JQW7; by sequence model)
- Yersinia pestis: plsY, Glycerol-3-phosphate acyltransferase (Q8ZI67; by sequence model)
- Yersinia pestis (strain Pestoides F): plsY, Glycerol-3-phosphate acyltransferase (A4THT2; by sequence model)
- Yersinia pestis bv. Antiqua (strain Antiqua): plsY, Glycerol-3-phosphate acyltransferase (Q1C367; by sequence model)
- Yersinia pestis bv. Antiqua (strain Nepal516): plsY, Glycerol-3-phosphate acyltransferase (Q1CME1; by sequence model)
- Yersinia pseudotuberculosis serotype I (strain IP32953): plsY, Glycerol-3-phosphate acyltransferase (Q665U6; by sequence model)
- Yersinia pseudotuberculosis serotype IB (strain PB1/+): plsY, Glycerol-3-phosphate acyltransferase (B2K2I2; by sequence model)
- Yersinia pseudotuberculosis serotype O:1b (strain IP 31758): plsY, Glycerol-3-phosphate acyltransferase (A7FE72; by sequence model)
- Yersinia pseudotuberculosis serotype O:3 (strain YPIII): plsY, Glycerol-3-phosphate acyltransferase (B1JM19; by sequence model)
- Zymomonas mobilis subsp. mobilis (strain ATCC 31821 / ZM4 / CP4): plsY, Glycerol-3-phosphate acyltransferase (Q5NN91; by sequence model)

Literature: PMID:16949372
